One subsystem of OptFlux repository model iVS941, a genome-scale metabolic model of Methanosarcina acetivorans C2A: 1 reaction and 1 gene.
The model file names no subsystems; reactions are grouped by the subsystem or pathway that their identifiers have in BiGG, VMH, KEGG or MetaCyc, so a group may be only a fragment of its pathway.

- Taurocholate + H2O ⇌ 3alpha 7alpha 12alpha Trihydroxy 5beta cholanate + Taurine in the cytosol. Taurocholate amidohydrolase, encoded by bsh [MA0755].

Subsystem: Primary bile acid biosynthesis